Reaction: Periplasmic lipopolysaccharide group O:55 with a very long O antigen polysaccharide + undecaprenyl diphosphate = Periplasmic O antigen group O:55 polysaccharide with a very long chain length (100 repeat units) + Core oligosaccharide lipid A
Not balanced or not checked.
Compounds:
- Periplasmic lipopolysaccharide group O:55 with a very long O antigen polysaccharide (MNXM1092165; biggM:LPS55_VL)
- undecaprenyl diphosphate (MNXM1364680; chebi:53042), C55H92O7P2, charge 0, SMILES CC(C)=CCCC(C)=CCCC(C)=CCCC(C)=CCCC(C)=CCCC(C)=CCCC(C)=CCCC(C)=CCCC(C)=CCCC(C)=CCCC(C)=CCOP(=O)(O)OP(=O)(O)O
- Periplasmic O antigen group O:55 polysaccharide with a very long chain length (100 repeat units) (MNXM1092373; biggM:OA55_VL)
- Core oligosaccharide lipid A (MNXM47647; biggM:colipa), C176H307N2O100P4, charge -7, SMILES CCCCCCCCCCCCCC(=O)OC(CCCCCCCCCCC)CC(=O)OC1C(NC(=O)CC(CCCCCCCCCCC)OC(=O)CCCCCCCCCCC)C(OCC2OC(OP(=O)([O-])O)C(NC(=O)CC(O)CCCCCCCCCCC)C(OC(=O)CC(O)CCCCCCCCCCC)C2O)OC(COC2(C(=O)[O-])CC(OC3(C(=O)[O-])CC(OC4(C(=O)[O-])CC(O)C(O)C(C(O)CO)O4)C(OC4OC(C)C(O)C(O)C4O)C(C(O)CO)O3)C(OC3OC(C(O)CO)C(OP(=O)([O-])O)C(OC4OC(C(O)COC5OC(C(O)CO)C(O)C(O)C5O)C(OP(=O)([O-])O)C(OC5OC(COC6OC(CO)C(O)C(O)C6O)C(O)C(OC6OC(CO)C(O)C(O)C6OC6OC(COC7OC(C(O)CO)C(O)C(O)C7O)C(O)C(O)C6O)C5O)C4O)C3O)C(C(O)CO)O2)C1OP(=O)([O-])O

The same reaction in each source database:
- BiGG: H+ + Undecaprenyl diphosphate + Periplasmic lipopolysaccharide group O:55 with a very long O antigen polysaccharide = Core oligosaccharide lipid A + Periplasmic O antigen group O:55 polysaccharide with a very long chain length (100 repeat units)

Names: Very long O-antigen consisting of 100 repeat units group O:55 to lipopolysaccharide ligase

Source identifiers: BiGG OA55LVL
MetaNetX MNXR160030
